Kinase: CDC42BPB (CDC42 binding protein kinase beta)
Organism: Homo sapiens
Source: PhosphoSitePlus kinase-substrate dataset
Notation: residue and position, then seven residues on each side, with modifiable residues in lower case

Substrates (2):
- CDC42BPB (CDC42 binding protein kinase beta): T1108 HVKVPKPtGVKKGWQ (in vivo)
- SIAH2 (siah E3 ubiquitin protein ligase 2): S6 __MsRPSstGPsANk (in vivo); T279 RRLTWEAtPRSIHDG in Sina (in vivo)
